MNXR186119: reaction in the MetaNetX namespace

Reaction: S-(1-hydroxy-2-oxopropyl)-L-cysteine residue = methylglyoxal + PROT-CYS
Mass and charge balanced.

The same reaction in each source database:
- ModelSEED rxn45118: 2-Oxopropanal + PROT-CYS = Protein-Cysteine-Hemithioacetal
